Organism: Francisella tularensis subsp. mediasiatica (strain FSC147)

Sub-pathway: glycine from L-serine
Step 1 of 1: Serine hydroxymethyltransferase, gene glyA (FTM_0860), UniProt B2SGE5, EC 2.1.2.1
  (6R)-5,10-methylene-5,6,7,8-tetrahydrofolate + glycine + H2O = (6S)-5,6,7,8-tetrahydrofolate + L-serine [RHEA:15481]
  Cofactors: pyridoxal 5'-phosphate
  Location: Cytoplasm
  Evidence for the pathway: by sequence model

Pathway: glycine biosynthesis (amino-acid biosynthesis) in Francisella tularensis subsp. mediasiatica (strain FSC147).
